CellML model, repository ModelEngineering/ExplorerSB: Clancy-Rudy Markovian Model of Ion Channels 2001

Publication: PMID 11334834, PMID 10318671, PMID 10777735, PMID 9349389, PMID 7788872

This CellML model represents the IKrN629D mutant epicardial cell. For more details on the curation status of this model please see this separate notes document.
ABSTRACT: BACKGROUND: A variety of mutations in HERG, the major subunit of the rapidly activating component of the cardiac delayed rectifier I(Kr), have been found to underlie the congenital Long-QT syndrome, LQT2. LQT2 may give rise to severe arrhythmogenic phenotypes leading to sudden cardiac death. OBJECTIVE: We attempt to elucidate the mechanisms by which heterogeneous LQT2 genotypes can lead to prolongation of the action potential duration (APD) and consequently the QT interval on the ECG. METHODS: We develop Markovian models of wild-type (WT) and mutant I(Kr) channels and incorporate these models into a comprehensive model of the cardiac ventricular cell. RESULTS: Using this virtual transgenic cell model, we describe the effects of HERG mutations on the cardiac ventricular action potential (AP) and provide insight into the mechanism by which each defect results in a net loss of repolarizing current and prolongation of APD. CONCLUSIONS: This study demonstrates which mutations can prolong APD sufficiently to generate early afterdepolarizations (EADs), which may trigger life-threatening arrhythmias. The severity of the phenotype is shown to depend on the specific kinetic changes and how they affect I(Kr) during the time course of the action potential. Clarifying how defects in HERG can lead to impaired cellular electrophysiology can improve our understanding of the link between channel structure and cellular function.
The original paper reference is cited below:
Cellular consequences of HERG mutations in the long QT syndrome: precursors to sudden cardiac death, Colleen E. Clancy and Yoram Rudy, 2001, Cardiovascular Research, 50, 301-313. PubMed ID: 11334834

Component membrane
  values: V = -90 millivolt, R = 8314 joule per kilomole kelvin, T = 310 kelvin, F = 96485 coulomb per mole, Cm = 0.001 microF, stim_start = 3 second, stim_end = 9 second, stim_period = 1, stim_duration = 0.002 second, stim_amplitude = -25.5 microA per microF
  I_st = {stim_amplitude if time >= stim_start and time <= stim_end and time - stim_start - floor((time - stim_start) / stim_period) * stim_period <= stim_duration; otherwise 0}
  d(V)/dtime = (-1) / Cm * (i_Na + i_Ca_L + i_Ca_T + i_Kr + i_Ks + i_K_Na + i_K_ATP + i_to + i_K1 + i_Kp + i_NaCa + i_p_Ca + i_Na_b + i_Ca_b + i_NaK + i_ns_Ca + I_st)
  dVdt = (-1) / Cm * (i_Na + i_Ca_L + i_Ca_T + i_Kr + i_Ks + i_K_Na + i_K_ATP + i_to + i_K1 + i_Kp + i_NaCa + i_p_Ca + i_Na_b + i_Ca_b + i_NaK + i_ns_Ca + I_st)
Component fast_sodium_current
  values: g_Na = 18.5 milliS per microF
  i_Na = g_Na * P_O_Na * (V - E_Na)
  E_Na = R * T / F * ln(Nao / Nai)
Component Na_channel_states
  values: P_O_Na = 1.78e-06, P_C1 = 0.0001119, P_C2 = 0.0071021, P_C3 = 0.829407, P_IF = 0.101998, P_IS = 0.0613826
  d(P_C3)/dtime = beta_11 * P_C2 - alpha_11 * P_C3
  d(P_C2)/dtime = (-(beta_11 + alpha_12)) * P_C2 + alpha_11 * P_C3 + beta_12 * P_C1
  d(P_C1)/dtime = (-(beta_12 + alpha_13 + beta_3)) * P_C1 + alpha_12 * P_C2 + beta_13 * P_O_Na + alpha_3 * P_IF
  d(P_O_Na)/dtime = (-(alpha_2 + beta_13)) * P_O_Na + beta_2 * P_IF + alpha_13 * P_C1
  d(P_IF)/dtime = (-(beta_2 + alpha_3 + alpha_4)) * P_IF + beta_3 * P_C1 + beta_4 * P_IS + alpha_2 * P_O_Na
  d(P_IS)/dtime = alpha_4 * P_IF - beta_4 * P_IS
  alpha_11 = 3802 / (0.1027 * exp((-V) / 17) + 0.2 * exp((-V) / 150))
  alpha_12 = 3802 / (0.1027 * exp((-V) / 15) + 0.23 * exp((-V) / 150))
  alpha_13 = 3802 / (0.1027 * exp((-V) / 12) + 0.25 * exp((-V) / 150))
  beta_11 = 191.7 * exp((-V) / 20.3)
  beta_12 = 200 * exp((-(V - 5)) / 20.3)
  beta_13 = 220 * exp((-(V - 10)) / 20.3)
  alpha_2 = 9178 * exp(V / 29.68)
  beta_2 = alpha_13 * alpha_2 * alpha_3 / (beta_13 * beta_3)
  alpha_3 = 3.7933e-07 * exp((-V) / 5.2)
  beta_3 = 8.4 + 0.02 * V
  alpha_4 = alpha_2 / 100
  beta_4 = alpha_3
Component L_type_Ca_channel
  values: gamma_Nai = 0.75, gamma_Nao = 0.75, gamma_Ki = 0.75, gamma_Ko = 0.75, P_Ca = 0.00054 cm per second, P_Na = 6.75e-07 cm per second, P_K = 1.93e-07 cm per second, gamma_Cai = 1, gamma_Cao = 0.341
  I_CaCa = P_Ca * 2^2 * V * F^2 / (R * T) * (gamma_Cai * Cai * exp(2 * V * F / (R * T)) - gamma_Cao * Cao) / (exp(2 * V * F / (R * T)) - 1)
  I_CaNa = P_Na * 1^2 * V * F^2 / (R * T) * (gamma_Nai * Nai * exp(1 * V * F / (R * T)) - gamma_Nao * Nao) / (exp(1 * V * F / (R * T)) - 1)
  I_CaK = P_K * 1^2 * V * F^2 / (R * T) * (gamma_Ki * Ki * exp(1 * V * F / (R * T)) - gamma_Ko * Ko) / (exp(1 * V * F / (R * T)) - 1)
  i_CaCa = d * f * f_Ca * I_CaCa
  i_CaNa = d * f * f_Ca * I_CaNa
  i_CaK = d * f * f_Ca * I_CaK
  i_Ca_L = i_CaCa + i_CaK + i_CaNa
Component L_type_Ca_channel_d_gate
  values: d = 3.21062e-06
  E0_d = V + 10
  d_infinity = 1 / (1 + exp((-E0_d) / 6.24))
  tau_d = {0.001 / (0.035 * 6.24) if abs(E0_d) < 1e-05; otherwise 0.001 * d_infinity * (1 - exp((-E0_d) / 6.24)) / (0.035 * E0_d)}
  alpha_d = d_infinity / tau_d
  beta_d = (1 - d_infinity) / tau_d
  d(d)/dtime = alpha_d * (1 - d) - beta_d * d
Component L_type_Ca_channel_f_gate
  values: f = 0.999837
  f_infinity = 1 / (1 + exp((V + 32) / 8)) + 0.6 / (1 + exp((50 - V) / 20))
  tau_f = 0.001 / (0.0197 * exp(-(0.0337 * (V + 10))^2) + 0.02)
  alpha_f = f_infinity / tau_f
  beta_f = (1 - f_infinity) / tau_f
  d(f)/dtime = alpha_f * (1 - f) - beta_f * f
Component L_type_Ca_channel_f_Ca_gate
  values: Km_Ca = 0.0006 millimolar
  f_Ca = 1 / (1 + Cai / Km_Ca)
Component T_type_Ca_channel
  values: g_CaT = 0.05 milliS per microF
  i_Ca_T = g_CaT * b * b * g * (V - E_Ca)
Component T_type_Ca_channel_b_gate
  values: b = 0.000970231
  b_inf = 1 / (1 + exp((-(V + 14)) / 10.8))
  tau_b = 0.0037 + 0.0061 / (1 + exp((V + 25) / 4.5))
  d(b)/dtime = (b_inf - b) / tau_b
Component T_type_Ca_channel_g_gate
  values: g = 0.994305
  g_inf = 1 / (1 + exp((V + 60) / 5.6))
  tau_g = {(-0.000875) * V + 0.012 if V <= 0; otherwise 0.012}
  d(g)/dtime = (g_inf - g) / tau_g
Component rapid_delayed_rectifier_potassium_current
  i_Kr = g_Kr * P_O * (V - E_Kr)
  g_Kr = 0.0135 * Ko^0.59
  E_Kr = R * T / F * ln((Ko + 0.65 * Nao) / (Ki + 0.65 * Nai))
Component Kr_channel_states
  values: P_O = 1e-06, P_C1 = 1e-06, P_C2 = 1e-06, P_C3 = 1e-06, P_I = 1e-06, alpha_in = 2172 per second, beta_in = 1077 per second
  d(P_C3)/dtime = beta * P_C2 - alpha * P_C3
  d(P_C2)/dtime = (-(beta + alpha_in)) * P_C2 + alpha * P_C3 + beta_in * P_C1
  d(P_C1)/dtime = (-(beta_in + alpha_alpha + alpha_alpha)) * P_C1 + alpha_in * P_C2 + beta_beta * P_O + mu * P_I
  d(P_O)/dtime = (-(beta_beta + beta_i)) * P_O + alpha_alpha * P_C1 + alpha_i * P_I
  d(P_I)/dtime = (-(mu + alpha_i)) * P_I + alpha_alpha * P_C1 + beta_i * P_O
  alpha = 55.5 * exp(0.0554715 * (V - 12))
  beta = 2.357 * exp((-0.036588) * V)
  alpha_alpha = 65.5 * exp(0.0554715 * (V - 36))
  beta_beta = 2.9357 * exp((-0.02158) * V)
  alpha_i = 439 * exp((-0.02352) * (V + 25)) * 4.5 / Ko
  beta_i = 0
  mu = 1000000
Component slow_delayed_rectifier_potassium_current
  values: PNaK = 0.01833
  E_Ks = R * T / F * ln((Ko + PNaK * Nao) / (Ki + PNaK * Nai))
  g_Ks = 0.433 * (1 + 0.6 / (1 + (3.8e-05 / Cai)^1.4))
  i_Ks = g_Ks * xs1 * xs2 * (V - E_Ks)
Component slow_delayed_rectifier_potassium_current_xs1_gate
  values: xs1 = 0.00445683
  xs1_infinity = 1 / (1 + exp((-(V - 1.5)) / 16.7))
  tau_xs1 = 0.001 / (7.19e-05 * (V + 30) / (1 - exp((-0.148) * (V + 30))) + 0.000131 * (V + 30) / (exp(0.0687 * (V + 30)) - 1))
  d(xs1)/dtime = (xs1_infinity - xs1) / tau_xs1
Component slow_delayed_rectifier_potassium_current_xs2_gate
  values: xs2 = 0.00445683
  xs2_infinity = 1 / (1 + exp((-(V - 1.5)) / 16.7))
  tau_xs2 = 4 * 0.001 / (7.19e-05 * (V + 30) / (1 - exp((-0.148) * (V + 30))) + 0.000131 * (V + 30) / (exp(0.0687 * (V + 30)) - 1))
  d(xs2)/dtime = (xs2_infinity - xs2) / tau_xs2
Component time_independent_potassium_current
  g_K1 = 0.75 * sqrt(Ko / 5.4)
  E_K = R * T / F * ln(Ko / Ki)
  i_K1 = g_K1 * K1_infinity * (V - E_K)
Component time_independent_potassium_current_K1_gate
  alpha_K1 = 1020 / (1 + exp(0.2385 * (V - E_K - 59.215)))
  beta_K1 = 1000 * (0.49124 * exp(0.08032 * (V - E_K + 5.476)) + exp(0.06175 * (V - E_K - 594.31))) / (1 + exp((-0.5143) * (V - E_K + 4.753)))
  K1_infinity = alpha_K1 / (alpha_K1 + beta_K1)
Component plateau_potassium_current
  values: g_Kp = 0.00552 milliS per microF
  Kp = 1 / (1 + exp((7.488 - V) / 5.98))
  i_Kp = g_Kp * Kp * (V - E_K)
Component sodium_activated_potassium_current
  values: nKNa = 2.8, kdKNa = 66 millimolar
  g_K_Na = 0 * 0.12848
  pona = 0.85 / (1 + (kdKNa / Nai)^nKNa)
  pov = 0.8 - 0.65 / (1 + exp((V + 125) / 15))
  i_K_Na = g_K_Na * pona * pov * (V - E_K)
Component ATP_sensitive_potassium_current
  values: i_K_ATP_on = 1, nATP = 0.24, nicholsarea = 5e-05, ATPi = 3 millimolar, hATP = 2, kATP = 0.00025 millimolar
  g_K_ATP = i_K_ATP_on * 0.000193 / nicholsarea
  pATP = 1 / (1 + (ATPi / kATP)^hATP)
  GKbaraATP = g_K_ATP * pATP * (Ko / 4)^nATP
  i_K_ATP = GKbaraATP * (V - E_K)
Component transient_outward_current
  g_to = 0 * 0.5
  rvdv = exp(V / 100)
  i_to = g_to * zdv^3 * ydv * rvdv * (V - E_K)
Component transient_outward_current_zdv_gate
  values: zdv = 0.5
  alpha_zdv = 10000 * exp((V - 40) / 25) / (1 + exp((V - 40) / 25))
  beta_zdv = 10000 * exp((-(V + 90)) / 25) / (1 + exp((-(V + 90)) / 25))
  tau_zdv = 1 / (alpha_zdv + beta_zdv)
  zdv_ss = alpha_zdv / (alpha_zdv + beta_zdv)
  d(zdv)/dtime = (zdv_ss - zdv) / tau_zdv
Component transient_outward_current_ydv_gate
  values: ydv = 0.5
  alpha_ydv = 15 / (1 + exp((V + 60) / 5))
  beta_ydv = 100 * exp((V + 25) / 5) / (1 + exp((V + 25) / 5))
  tau_ydv = 1 / (alpha_ydv + beta_ydv)
  ydv_ss = alpha_ydv / (alpha_ydv + beta_ydv)
  d(ydv)/dtime = (ydv_ss - ydv) / tau_ydv
Component sarcolemmal_calcium_pump
  values: K_mpCa = 0.0005 millimolar, I_pCa = 1.15 microA per microF
  i_p_Ca = I_pCa * Cai / (K_mpCa + Cai)
Component sodium_background_current
  values: g_Nab = 0.004 milliS per microF
  i_Na_b = g_Nab * (V - E_Na)
Component calcium_background_current
  values: g_Cab = 0.003016 milliS per microF
  E_Ca = R * T / (2 * F) * ln(Cao / Cai)
  i_Ca_b = g_Cab * (V - E_Ca)
Component sodium_potassium_pump
  values: I_NaK = 2.25 microA per microF, K_mNai = 10 millimolar, K_mKo = 1.5 millimolar
  sigma = 1 / 7 * (exp(Nao / 67.3) - 1)
  f_NaK = 1 / (1 + 0.1245 * exp((-0.1) * V * F / (R * T)) + 0.0365 * sigma * exp((-V) * F / (R * T)))
  i_NaK = I_NaK * f_NaK * 1 / (1 + (K_mNai / Nai)^2) * Ko / (Ko + K_mKo)
Component non_specific_calcium_activated_current
  values: K_m_ns_Ca = 0.0012 millimolar
  P_ns_Ca = 0 * 1.75e-07
  I_ns_Na = P_ns_Ca * 1^2 * V * F^2 / (R * T) * (gamma_Nai * Nai * exp(1 * V * F / (R * T)) - gamma_Nao * Nao) / (exp(1 * V * F / (R * T)) - 1)
  I_ns_K = P_ns_Ca * 1^2 * V * F^2 / (R * T) * (gamma_Ki * Ki * exp(1 * V * F / (R * T)) - gamma_Ko * Ko) / (exp(1 * V * F / (R * T)) - 1)
  i_ns_Na = I_ns_Na * 1 / (1 + (K_m_ns_Ca / Cai)^3)
  i_ns_K = I_ns_K * 1 / (1 + (K_m_ns_Ca / Cai)^3)
  i_ns_Ca = i_ns_Na + i_ns_K
Component Na_Ca_exchanger
  values: c1 = 0.00025 microA per microF, c2 = 0.0001 millimolar, gamma = 0.15
  i_NaCa = c1 * exp((gamma - 1) * V * F / (R * T)) * (exp(V * F / (R * T)) * Nai^3 * Cao - Nao^3 * Cai) / (1 + c2 * exp((gamma - 1) * V * F / (R * T)) * (exp(V * F / (R * T)) * Nai^3 * Cao + Nao^3 * Cai))
Component calcium_dynamics
  values: G_rel_max = 60000 per second, G_rel_overload = 4000 per second, tau_tr = 0.18 second, K_mrel = 0.0008 millimolar, delta_Ca_ith = 0.00018 millimolar, CSQN_max = 10 millimolar, K_mCSQN = 0.8 millimolar, K_mup = 0.00092 millimolar, I_up = 8.75 millimolar per second, Ca_NSR_max = 15 millimolar, Cai = 6e-05 millimolar, Cao = 1.8 millimolar, Ca_JSR = 1.8 millimolar, Ca_NSR = 1.8 millimolar, K_mTn = 0.0005 millimolar, K_mCMDN = 0.00238 millimolar, Tn_max = 0.07 millimolar, CMDN_max = 0.05 millimolar, APtrack = 0, APtrack2 = 0, APtrack3 = 0, Cainfluxtrack = 0, OVRLDtrack = 0, OVRLDtrack2 = 0, OVRLDtrack3 = 0, CSQNthresh = 0.7 millimolar, Logicthresh = 0.98
  V_JSR = 0.0048 / 0.68 * V_myo
  V_NSR = 0.0552 / 0.68 * V_myo
  d(APtrack)/dtime = {100000 * (1 - APtrack) - 500 * APtrack if dVdt > 150000; otherwise (-500) * APtrack}
  d(APtrack2)/dtime = {100000 * (1 - APtrack2) - 500 * APtrack2 if APtrack < 0.2 and APtrack > 0.18; otherwise (-500) * APtrack2}
  d(APtrack3)/dtime = {100000 * (1 - APtrack3) - 500 * APtrack3 if APtrack < 0.2 and APtrack > 0.18; otherwise (-10) * APtrack3}
  d(Cainfluxtrack)/dtime = {(-A_cap) * (i_CaCa + i_Ca_T - i_NaCa + i_p_Ca + i_Ca_b) / (2 * V_myo * F) if APtrack > 0.2; 0 if APtrack2 > 0.01 and APtrack <= 0.2; otherwise (-500) * Cainfluxtrack}
  d(OVRLDtrack)/dtime = {50000 * (1 - OVRLDtrack) if 1 / (1 + K_mCSQN / Ca_NSR) > CSQNthresh and OVRLDtrack3 < 0.37 and APtrack3 < 0.37; otherwise (-500) * OVRLDtrack}
  d(OVRLDtrack2)/dtime = {50000 * (1 - OVRLDtrack2) if OVRLDtrack > Logicthresh and OVRLDtrack2 < Logicthresh; otherwise (-500) * OVRLDtrack2}
  d(OVRLDtrack3)/dtime = {50000 * (1 - OVRLDtrack3) if OVRLDtrack > Logicthresh and OVRLDtrack3 < Logicthresh; otherwise (-10) * OVRLDtrack3}
  G_rel = {G_rel_max * (Cainfluxtrack - delta_Ca_ith) / (K_mrel + Cainfluxtrack - delta_Ca_ith) * (1 - APtrack2) * APtrack2 if Cainfluxtrack > delta_Ca_ith; G_rel_overload * (1 - OVRLDtrack2) * OVRLDtrack2 if Cainfluxtrack <= delta_Ca_ith and OVRLDtrack2 > 0; otherwise 0}
  i_rel = G_rel * (Ca_JSR - Cai)
  i_up = I_up * Cai / (Cai + K_mup)
  K_leak = I_up / Ca_NSR_max
  i_leak = K_leak * Ca_NSR
  i_tr = (Ca_NSR - Ca_JSR) / tau_tr
  d(Ca_JSR)/dtime = 1 / (1 + CSQN_max * K_mCSQN / (K_mCSQN + Ca_JSR)^2) * (i_tr - i_rel)
  d(Ca_NSR)/dtime = (-i_tr) * V_JSR / V_NSR - i_leak + i_up
  d(Cai)/dtime = 1 / (1 + CMDN_max * K_mCMDN / (K_mCMDN + Cai)^2 + Tn_max * K_mTn / (K_mTn + Cai)^2) * ((-A_cap) * (i_CaCa + i_Ca_T - 2 * i_NaCa + i_p_Ca + i_Ca_b) / (2 * V_myo * F) + i_rel * V_JSR / V_myo + (i_leak - i_up) * V_NSR / V_myo)
Component ionic_concentrations
  values: Nai = 9 millimolar, Nao = 132 millimolar, Ki = 141.2 millimolar, Ko = 4.5 millimolar, A_cap = 1.434e-07 mm2, preplength = 0.001 mm, radius = 0.00011 mm
  volume = pi * preplength * radius^2
  V_myo = 0.68 * volume
  d(Nai)/dtime = (-(i_Na + i_CaNa + i_Na_b + i_ns_Na + i_NaCa * 3 + i_NaK * 3)) * A_cap / (V_myo * F)
  d(Ki)/dtime = (-(i_CaK + i_Kr + i_Ks + i_K1 + i_Kp + i_K_Na + i_K_ATP + i_to + i_ns_K + (-i_NaK) * 2)) * A_cap / (V_myo * F)